MNXR180580: JM_Cre_652

Reaction: ATP [side 1] + L-tyrosine [side 2] = ADP [side 1] + L-tyrosine [side 1]
Not balanced or not checked. Transport between compartments.
Compounds:
- ATP (MNXM3; chebi:30616), C10H12N5O13P3, charge -4, SMILES NC1=NC=NC2=C1N=CN2[C@@H]1O[C@H](COP(=O)([O-])OP(=O)([O-])OP(=O)([O-])[O-])[C@@H](O)[C@H]1O
- L-tyrosine (MNXM76; chebi:58315), C9H11NO3, charge 0, SMILES [NH3+][C@@H](CC1=CC=C(O)C=C1)C(=O)[O-]
- ADP (MNXM40333; chebi:456216), C10H12N5O10P2, charge -3, SMILES NC1=NC=NC2=C1N=CN2[C@@H]1O[C@H](COP(=O)([O-])OP(=O)([O-])[O-])[C@@H](O)[C@H]1O

The same reaction in each source database:
- ModelSEED rxn34131 (JM_Cre_652): ATP [inside] + L-Tyrosine [outside] = ADP [inside] + L-Tyrosine [inside]
